CD3G: innate immunity interactions
Curated in InnateDB. Organism: Homo sapiens.

- CD3G physically interacts with SYK (physical interaction). coimmunoprecipitation, natural killer cell, peripheral blood mononuclear cell, PMID 11493682
- ZAP70 physically interacts with CD3G (physical interaction). coimmunoprecipitation, natural killer cell, peripheral blood mononuclear cell, PMID 11493682